Familial hyperlipidemia type 2
Homo sapiens pathway, WikiPathways WP5109
Classified as: disease pathway; hepatocyte; familial combined hyperlipidemia; familial hypercholesterolemia; familial hyperlipidemia

Familial hyperlipidemias are grouped according to the Fredrickson classification. Type II familial hyperlipidemia is divided into 2 subtypes, IIa and IIb. 
IIa is linked with mutations in the LDL receptor (LDLR) or genes that regulate the LDL uptake. Therefore, we see an increase of LDL with type IIa familial hyperlipidemia. IIa can be subdivided into 4 different types. FHCL1 is caused by direct mutations of LDLR. FCHL1 has different associated phenotypes, caused by mutations in APOA2, EPHX2, and GHR.  FCHL2 is caused by mutations in APOB, which acts as a ligand for LDLR.  FHCL3 is caused by mutations in PCSK9 which binds to LDLR to inhibit LDL uptake. Lastly, FHCL4 is linked with mutations in LDLRAP1, which stimulates receptor binding.
Type IIB familial hyperlipidemia is known as familial combined hyperlipidemia. This type has shown an increase of both LDL and VLDL. Type IIB can be divided into 3 subtypes. FCHL1 is caused by mutations in USF1 which plays a role in transcription. However, it is unclear exactly how this is linked to lipid metabolism. HYPLIP2 is caused by mutations in APOB, which is linked to reduced LDL. APOB is also a primary apolipoprotein for VLDL. Lastly, FCHL3 is linked to LPL mutations, which is mostly linked to hydrolyzing VLDL into IDL.

Interactions (the order is not curated; it follows the arrows of the diagram):
1. EET -> Lipid signaling (PMID 29298899)
2. EET -> DHET (catalysed by EPHX2; PMID 29298899, 30420806)
3. EPHX2 -> FHCL1 (PMID 14673705)
4. APOB -> FCHL2 (PMID 24404629, 27809445)
5. APOB stimulates LDL (PMID 26725424)
6. APOB -> HYPLIP2 (PMID 30307446)
7. LDL -> LDLR (dashed line; Transport; PMID 31676439, 22461740)
8. LDLR -> FHCL1 (PMID 24404629, 27809445)
9. LDLR -> (Cholesterol, Triglyceride, Phospholipid) (dashed line; Transport; PMID 22461740)
10. PCSK9 -| LDLR (PMID 25110901)
11. PCSK9 -> FHCL3 (PMID 24404629, 27809445)
12. LDLRAP1 stimulates LDLR (PMID 27809445)
13. LDLRAP1 -> FHCL4 (PMID 24404629, 27809445)
14. GHR => FHCL1 (PMID 12910492)
15. GHR -| HDL (PMID 12910492)
16. HDL => IDL (catalysed by CETP; PMID 26247089, 23055695, 24426196)
17. HDL => VLDL (catalysed by CETP; PMID 26247089, 23055695)
18. IDL => LDL (catalysed by LIPC; PMID 26247089, 24426196)
19. IDL => HDL (catalysed by CETP; PMID 26247089, 23055695, 24426196)
20. VLDL => IDL (catalysed by GPIHBP1:LPL complex; PMID 26247089, 29100061)
21. VLDL => HDL (catalysed by CETP; PMID 26247089, 23055695)
22. Familial hyperlipidemia -> Type II A
23. Familial hyperlipidemia -> Type II B
24. Type II A -> Familial hypercholesterolemia
25. Familial hypercholesterolemia -> FHCL1
26. Familial hypercholesterolemia -> FCHL2
27. Familial hypercholesterolemia -> FHCL3
28. Familial hypercholesterolemia -> FHCL4
29. Type II B -> Familial combined hyperlipidemia
30. Familial combined hyperlipidemia -> FCHL1
31. Familial combined hyperlipidemia -> HYPLIP2
32. Familial combined hyperlipidemia -> FCHL3
33. Lipoprotein => HDL (catalysed by APOA2:APOA4:APOA1:PLTP complex; PMID 30249788, 30333156, 28766509, 32120838, 31462513)
34. APOA2 -> FHCL1 (PMID 12522687)
35. USF1 -> Cellular transcription factor (PMID 18768914)
36. USF1 -> FCHL1 (PMID 9537421)
37. Cholesterol => HDL (catalysed by LCAT; PMID 28766509)
38. LPL binds GPIHBP1 (PMID 29100061)
39. LPL -> FCHL3 (PMID 30307446)
40. GPIHBP1 => GPIHBP1:LPL complex (PMID 29100061)

Genes and proteins (16): USF1, EPHX2, GHR, PCSK9, LDLRAP1, APOB, APOA2, APOA4, LIPC, APOA1, LCAT, LDLR, PLTP, LPL, GPIHBP1, CETP

Metabolites: DHET, EET, VLDL, Cholesterol, HDL, LDL, Lipoprotein, IDL, Triglyceride, Phospholipid

Diagram labels: Legend; Gene/protein; Metabolite; Hepatocyte
Notes on components:
- FCHL3: Unclear what this subtypes is seperated on compared to the main class of combined hyperlipidemia. Wikidata is shared for both.
Literature for components:
- CETP: PMID 24426196
References:
- Gaudet D et al. (2014) Targeting APOC3 in the familial chylomicronemia syndrome. N Engl J Med. PMID 25470695
- Rhainds D et al. (2004) The role of scavenger receptor class B type I (SR-BI) in lipid trafficking. defining the rules for lipid traders. Int J Biochem Cell Biol. PMID 14592533
- Liu M et al. (2019) N-terminal mutation of apoA-I and interaction with ABCA1 reveal mechanisms of nascent HDL biogenesis. J Lipid Res. PMID 30249788
- Morita SY (2016) Metabolism and Modification of Apolipoprotein B-Containing Lipoproteins Involved in Dyslipidemia and Atherosclerosis. Biol Pharm Bull. PMID 26725424
- Obinata H et al. (2019) Identification of ApoA4 as a sphingosine 1-phosphate chaperone in ApoM- and albumin-deficient mice. J Lipid Res. PMID 31462513
- Pajukanta P et al. (1998) Linkage of familial combined hyperlipidaemia to chromosome 1q21-q23. Nat Genet. PMID 9537421
- Takada D et al. (2002) Interaction between the LDL-receptor gene bearing a novel mutation and a variant in the apolipoprotein A-II promoter: molecular study in a 1135-member familial hypercholesterolemia kindred. J Hum Genet. PMID 12522687
- Lagace TA (2014) PCSK9 and LDLR degradation: regulatory mechanisms in circulation and in cells. Curr Opin Lipidol. PMID 25110901
- Bello-Chavolla OY et al. (2018) FAMILIAL COMBINED HYPERLIPIDEMIA: CURRENT KNOWLEDGE, PERSPECTIVES, AND CONTROVERSIES. Rev Invest Clin. PMID 30307446
- Tosheska Trajkovska K et al. (2017) High-density lipoprotein metabolism and reverse cholesterol transport: strategies for raising HDL cholesterol. Anatol J Cardiol. PMID 28766509
- . PMID 27809445
- Edin ML et al. (2018) Epoxide hydrolase 1 (EPHX1) hydrolyzes epoxyeicosanoids and impairs cardiac recovery after ischemia. J Biol Chem. PMID 29298899
- Ayhan H et al. (2017) SCARB1Gene Polymorphisms and HDL Subfractions in Coronary Artery Disease. In Vivo. PMID 28882953
- Feingold KR (2000) Introduction to Lipids and Lipoproteins . PMID 26247089
- Lucero D et al. (2020) Interleukin 10 promotes macrophage uptake of HDL and LDL by stimulating fluid-phase endocytosis. Biochim Biophys Acta Mol Cell Biol Lipids. PMID 31676439
- Goldberg AS et al. (2012) Cholesteryl ester transfer protein inhibitors for dyslipidemia: focus on dalcetrapib. Drug Des Devel Ther. PMID 23055695
- Go GW et al. (2012) Low-density lipoprotein receptor (LDLR) family orchestrates cholesterol homeostasis. Yale J Biol Med. PMID 22461740
- Boughanem H et al. (2020) Association between theAPOA2rs3813627 Single Nucleotide Polymorphism and HDL and APOA1 Levels Through BMI. Biomedicines. PMID 32120838
- Todur SP et al. (2013) Association of CETP and LIPC Gene Polymorphisms with HDL and LDL Sub-fraction Levels in a Group of Indian Subjects: A Cross-Sectional Study. Indian J Clin Biochem. PMID 24426196
- Wolska A et al. (2017) Apolipoprotein C-II: New findings related to genetics, biochemistry, and role in triglyceride metabolism. Atherosclerosis. PMID 29100061
- Youngblom E et al. (1993) Familial Hypercholesterolemia . PMID 24404629
- Wood MA et al. (2009) USF1/2 transcription factor DNA-binding activity is induced during rat Sertoli cell differentiation. Biol Reprod. PMID 18768914
- Geller AS et al. (2018) Genetic and secondary causes of severe HDL deficiency and cardiovascular disease. J Lipid Res. PMID 30333156
- Burnett JR et al. (1993) Familial Lipoprotein Lipase Deficiency . PMID 20301485
- Takada D et al. (2003) Growth hormone receptor variant (L526I) modifies plasma HDL cholesterol phenotype in familial hypercholesterolemia: intra-familial association study in an eight-generation hyperlipidemic kindred. Am J Med Genet A. PMID 12910492
- Sato K et al. (2004) Soluble epoxide hydrolase variant (Glu287Arg) modifies plasma total cholesterol and triglyceride phenotype in familial hypercholesterolemia: intrafamilial association study in an eight-generation hyperlipidemic kindred. J Hum Genet. PMID 14673705
- Huang A et al. (2018) Sexually Dimorphic Regulation of EET Synthesis and Metabolism: Roles of Estrogen. Front Pharmacol. PMID 30420806